MNXR118800: reaction in the MetaNetX namespace

Reaction: D-glucose (MNXM1364061) + ginsenoside C-Mx1 (MNXM148259) = ginsenoside Rb3 (MNXM147112) + H2O (WATER)
Mass and charge balanced.
Compounds:
- D-glucose (MNXM1364061; chebi:4167), C6H12O6, charge 0, SMILES OC[C@H]1OC(O)[C@H](O)[C@@H](O)[C@@H]1O
- ginsenoside C-Mx1 (MNXM148259; metacycM:CPD-15461), C47H80O17, charge 0, SMILES CC(C)=CCC[C@](C)(O[C@@H]1O[C@H](CO[C@@H]2OC[C@@H](O)[C@H](O)[C@H]2O)[C@@H](O)[C@H](O)[C@H]1O)[C@H]1CC[C@]2(C)[C@@H]1[C@H](O)C[C@@H]1[C@@]3(C)CC[C@H](O[C@@H]4O[C@H](CO)[C@@H](O)[C@H](O)[C@H]4O)C(C)(C)[C@@H]3CC[C@]12C
- ginsenoside Rb3 (MNXM147112; chebi:77153), C53H90O22, charge 0, SMILES CC(C)=CCC[C@](C)(O[C@@H]1O[C@H](CO[C@@H]2OC[C@@H](O)[C@H](O)[C@H]2O)[C@@H](O)[C@H](O)[C@H]1O)[C@H]1CC[C@]2(C)[C@@H]1[C@H](O)C[C@@H]1[C@@]3(C)CC[C@H](O[C@@H]4O[C@H](CO)[C@@H](O)[C@H](O)[C@H]4O[C@@H]4O[C@H](CO)[C@@H](O)[C@H](O)[C@H]4O)C(C)(C)[C@@H]3CC[C@]12C
- H2O (WATER; mnx:WATER), H2O, charge 0, SMILES [H]O[H]

The same reaction in each source database:
- MetaCyc RXN-14613: ginsenoside Rb3 + H2O => ginsenoside C-Mx1 + D-glucopyranose
- ModelSEED rxn43941: H2O + ginsenoside Rb3 = D-Glucose + ginsenoside C-Mx1
